Pathway: 7,8-dihydroneopterin triphosphate biosynthesis
Organism: Shewanella denitrificans (strain OS217 / ATCC BAA-1090 / DSM 15013)

Class: Cofactor biosynthesis

Sub-pathway: 7,8-dihydroneopterin triphosphate from GTP
Step 1 of 1: GTP cyclohydrolase 1, gene folE (Sden_0321), UniProt Q12SG0, EC 3.5.4.16
  GTP + H2O = 7,8-dihydroneopterin 3'-triphosphate + formate + H(+) [RHEA:17473]
  Evidence for the pathway: by sequence model
